Organism: Thermococcus kodakarensis (strain ATCC BAA-918 / JCM 12380 / KOD1) (Pyrococcus kodakaraensis (strain KOD1))

Sub-pathway: D-ribose 5-phosphate from D-ribulose 5-phosphate (non-oxidative stage)
Step 1 of 1: Ribose-5-phosphate isomerase A, gene rpiA (TK1426), UniProt Q5JH26, EC 5.3.1.6
  aldehydo-D-ribose 5-phosphate = D-ribulose 5-phosphate [RHEA:14657]
  Function: Catalyzes the reversible conversion of ribose-5-phosphate to ribulose 5-phosphate.
  Evidence for the pathway: by sequence model

Pathway: pentose phosphate pathway (carbohydrate degradation) in Thermococcus kodakarensis (strain ATCC BAA-918 / JCM 12380 / KOD1) (Pyrococcus kodakaraensis (strain KOD1)).
